Pathway figure: Flavonoids naringenin chalcone, naringenin, dihydrotricin, and tricin are lignin monomers in papyrus
Paper: Flavonoids naringenin chalcone, naringenin, dihydrotricin, and tricin are lignin monomers in papyrus. Jorge Rencoret, et al. Plant Physiol. 2022 Jan;188(1):208-219. PMC8774827, F8

Caption: Proposed biosynthetic pathway for flavanones and flavones in papyrus. PAL, phenylalanine ammonia-lyase; TAL, tyrosine ammonia-lyase; C4H, cinnamate 4-hydroxylase; 4CL, 4-coumarate:CoA ligase; CHS, chalcone synthase; CHI: chalcone isomerase; FNSII: flavone synthase II; F3′H: flavonoid 3′-hydroxylase; FOMT: flavonoid O-methyltransferase; C5′H: crysoeriol 5′-hydroxylase. The structures of flavonoids found incorporated into the papyrus lignin are colored in red.
